EC 3.1.1.67: fatty-acyl-ethyl-ester synthase

Other names: FAEES; FAEE synthase
Class: Hydrolases (EC 3.-.-.-) > Acting on ester bonds (EC 3.1.-.-) > Carboxylic ester hydrolases (EC 3.1.1.-)
Reaction catalysed:
- a long-chain fatty acyl ethyl ester + H2O = a long-chain fatty acid + ethanol + H(+)
Rhea reactions: a long-chain fatty acyl ethyl ester + H2O = a long-chain fatty acid + ethanol + H(+) (RHEA:16641)
Comments:
- In the reverse reaction, forms ethyl esters from fatty acids and ethanol in the absence of coenzyme A or ATP.
- Best substrates are unsaturated octadecanoic acids; palmitate, stearate and arachidonate also act, more slowly.

Swiss-Prot proteins (2 in 2 organisms):
- Mus musculus (Mouse): Ces1d (Q8VCT4)
- Rattus norvegicus (Rat): Ces1d (P16303)
